A compound

Properties:
* Formula: C21H43N7O18P2
* Exact mass: 743.2140
* Mol weight: 743.55

This compound is Dihydrostreptomycin 6,3''-bis-phosphate.
KEGG compound C04458

Cross-references:
* PubChem: 7084
* ChEBI: 28333
* NIKKAJI: J2.751.154F
